Reaction catalysed:
- scytalone = 1,3,8-trihydroxynaphthalene + H2O
Rhea reactions: scytalone = 1,3,8-trihydroxynaphthalene + H2O (RHEA:24396)
Pathways recorded on its proteins:
- Pigment biosynthesis; melanin biosynthesis (6)

Swiss-Prot proteins (6 in 6 organisms):
- Aspergillus fumigatus (strain ATCC MYA-4609 / CBS 101355 / FGSC A1100 / Af293) (Neosartorya fumigata): arp1 (O14434)
- Colletotrichum orbiculare (strain 104-T / ATCC 96160 / CBS 514.97 / LARS 414 / MAFF 240422) (Cucumber anthracnose fungus) (Colletotrichum lagenarium): SCD1 (Q00455)
- Pestalotiopsis fici (strain W106-1 / CGMCC3.15140): Pfmaj (W3XEE6)
- Pyricularia oryzae (strain 70-15 / ATCC MYA-4617 / FGSC 8958) (Rice blast fungus) (Magnaporthe oryzae): SDH1 (P56221)
- Sclerotinia sclerotiorum (strain ATCC 18683 / 1980 / Ss-1) (White mold) (Whetzelinia sclerotiorum): SCD1 (A0A1D9Q0B7)
- Verticillium dahliae (strain VdLs.17 / ATCC MYA-4575 / FGSC 10137) (Verticillium wilt): SCD1 (G2WZF1)

This is EC 4.2.1.94, scytalone dehydratase.
Class: Lyases (EC 4.-.-.-) > Carbon-oxygen lyases (EC 4.2.-.-) > Hydro-lyases (EC 4.2.1.-)
Comments:
- Involved with EC 1.1.1.252 in the biosynthesis of melanin in pathogenic fungi.
